EPHB2 (EPH receptor B2)
Signalling relations curated in SPIKE. Organism: Homo sapiens.

- Member of: RTKs (family)
- Upstream: BTF3 activates (+) EPHB2 by transcription regulation [Kusumawidjaja 2007, PMID 17312387]
- Upstream: ABL2 regulates (effect not stated) EPHB2 by phosphorylation [Yu 2001, PMID 11494128] [Colicelli 2010, PMID 20841568]
- Upstream: ABL1 regulates (effect not stated) EPHB2 by phosphorylation [Yu 2001, PMID 11494128] [Colicelli 2010, PMID 20841568]
- Interacts with: ATG2A (IP) [PMID 20562859]; AFDN (Y2H) [PMID 9707552]; NUP153 [PMID 17255949]